7 reactions in ModelSEED biochemistry, ordered through shared intermediates.

1. unnamed reaction (rxn46398): 2 ATP + L-Tryptophan + L-Proline => 2 ADP + 2 Phosphate + 2 H+ + Brevianamide F
2. dimethylallyl-diphosphate:brevianamide-F dimethylallyl-C-2-transferase (rxn40168): DMAPP + Brevianamide F => PPi + Tryprostatin B. EC 2.5.1.106
3. unnamed reaction (rxn45466): O2 + Reduced flavin + Tryprostatin B <=> 2 H2O + H+ + Flavin + demethoxyfumitremorgin C
4. unnamed reaction (rxn41848): demethoxyfumitremorgin C => Fumitremorgin C
5. S-adenosyl-L-methionine:6-hydroxytryprostatin B O-methyltransferase (rxn40344): S-Adenosyl-L-methionine + 6-Hydroxytryprostatin B <=> S-Adenosyl-homocysteine + H+ + Tryprostatin A. EC 2.1.1.293
6. unnamed reaction (rxn41758): O2 + Reduced flavin + Tryprostatin A <=> 2 H2O + H+ + Flavin + Fumitremorgin C. EC 1.14.19.71
7. unnamed reaction (rxn46176): O2 + Reduced flavin + Tryprostatin B <=> H2O + H+ + Flavin + 6-Hydroxytryprostatin B. EC 1.14.14.118

Name of this MetaCyc pathway: fumitremorgin C biosynthesis
Classes: Alkaloid Biosynthesis; Nitrogen-Containing Secondary Compound Biosynthesis; Secondary Metabolite Biosynthesis
Contained in: superpathway of fumitremorgin biosynthesis